Reaction: 6-sulfo-alpha-D-quinovose (MNXM1372425) + glycerol (MNXM89612) = 3-(6-sulfo-alpha-D-quinovosyl)glycerol (MNXM165453) + H2O (WATER)
Mass and charge balanced.
Compounds:
- 6-sulfo-alpha-D-quinovose (MNXM1372425; chebi:142956), C6H11O8S, charge -1, SMILES O=S(=O)([O-])C[C@H]1O[C@H](O)[C@H](O)[C@@H](O)[C@@H]1O
- glycerol (MNXM89612; chebi:17754), C3H8O3, charge 0, SMILES OCC(O)CO
- 3-(6-sulfo-alpha-D-quinovosyl)glycerol (MNXM165453; chebi:190012), C9H17O10S, charge -1, SMILES O=S(=O)([O-])C[C@H]1O[C@H](OC[C@H](O)CO)[C@H](O)[C@@H](O)[C@@H]1O
- H2O (WATER; mnx:WATER), H2O, charge 0, SMILES [H]O[H]

The same reaction in each source database:
- MetaCyc: 3-(6-sulfo-alpha-D-quinovosyl)-sn-glycerol + H2O => 6-sulfo-alpha-D-quinovose + glycerol
- Rhea: 3-(6-sulfo-alpha-D-quinovosyl)glycerol + H2O = 6-sulfo-alpha-D-quinovose + glycerol

Names: sulfoquinovosidase
EC numbers: 3.2.1.199 (sulfoquinovosidase)
Source identifiers: MetaCyc RXN-17701, Rhea 70727
MetaNetX MNXR197011
